Data on one enzyme class from the literature (BRENDA) (part 5 of 6)
Reaction: ATP + sulfate = diphosphate + adenylyl sulfate
Natural substrates and products in Brassica napus: ATP + sulfate <=> diphosphate + adenylylsulfate (regulation of ATP sulfurylase activity and SO42- uptake by S demand is related to GSH rather than to the GSH/GSSG ratio, and is distinct from the oxidative stress response) [Lappartient 1997]; ATP + sulfate -> diphosphate + adenylyl sulfate [Anjum 2015]
Substrates and products in Brassica napus: ATP + sulfate <=> diphosphate + adenylylsulfate [Lappartient 1997]
Cofactors in Brassica napus: ATP [Anjum 2015]
Metals and ions in Brassica napus: Mg2+ (required) [Anjum 2015]
Activators (+) in Brassica napus: the enzyme responds to sulfate starvation, and increased salinity, but not to increased light irradiation, H2O2, and glutathione level [Anjum 2015]
Function in Brassica napus: metabolism (as the first committed step of S-assimilation, ATP-sulfurylase (ATP-S) catalyzes sulfate activation and yields the activated high-energy compound adenosine-5'-phosphosulfate that is reduced to sulfide and incorporated into cysteine. In turn, cysteine acts as a precursor or donor of reduced S for arange of S-compounds such as methionine, glutathione (GSH), homo-GSH,and phytochelatins. Schematic representation of pathway of sulfate assimilation, reaction catalyzed by ATP-sulfurylase (ATP-S), and its regulation by major factors) [Anjum 2015]; physiological function (S-compound-mediated role of enzyme ATP-S in plant stress tolerance, ATP-S-intrinsic regulation by major S-compounds, overview. Sulfur stands fourth in the list of major plant nutrients after N, P, and K, and its importance is being increasingly emphasized in agriculture and plant stress tolerance, because S-deficiency in agricultural-soils is becoming widespread globally. Plant harbored-S is metabolically inert and is of no significance if it is not efficiently assimilated into physiologically/biochemically exploitable organic forms that is performed by the process of S-assimilation involving the ATP-sulfurylase) [Anjum 2015]
Expression in Brassica napus: up-regulated (the enzyme responds to sulfate starvation, and increased salinity, but not to increased light irradiation, H2O2, and glutathione level) [Anjum 2015]
Source tissue in Brassica napus: root [Lappartient 1997]
Substrates and products in Neopyropia yezoensis: ATP + MoO42- -> AMP + adenylylmolybdate (mechanism of molybdolysis is a sequential type in which MgATP2- binds to the enzyme before molybdate) [Kanno 1988]; ATP + sulfate <=> diphosphate + adenylylsulfate [Kanno 1988]; ATP + sulfate <=> diphosphate + adenylyl sulfate [Kanno 1988]
Metals and ions in Neopyropia yezoensis: Mg2+ (Mg2+-ATP complex is the actual substrate) [Kanno 1988]
Inhibitors (-) in Neopyropia yezoensis: adenosine 5'-phosphosulfate (potent product inhibitor, competitive with respect to MgATP2-, and a mixed type inhibitor with respect to molybdate) [Kanno 1988]; ATP (MgATP2- is the actual substrate, free ATP is an inhibitor of the forward reaction) [Kanno 1988]
KM in Neopyropia yezoensis: 0.001 mM for adenosine 5'-phosphosulfate (less than) [Kanno 1988]; 0.033 mM for diphosphate [Kanno 1988]; 0.67 mM for ATP (ATP in form of MgATP2-) [Kanno 1988]
pH optimum in Neopyropia yezoensis: 8.2 [Kanno 1988]
Temperature optimum in Neopyropia yezoensis: 37 °C [Kanno 1988]
Reaction and mechanism in Astragalus bisulcatus: ATP + sulfate = diphosphate + adenylyl sulfate (ordered reaction mechanism, in which ATP is the first substrate to react with the enzyme and diphosphate is the first product released) [Shaw 1974]
Substrates and products in Astragalus bisulcatus: ATP + sulfate <=> diphosphate + adenylylsulfate [Shaw 1974]
Metals and ions in Astragalus bisulcatus: Mg2+ (inactive in presence of) [Shaw 1974]
Inhibitors (-) in Astragalus bisulcatus: ADP [Shaw 1974]; ClO4- [Shaw 1974]; NO3- [Shaw 1974]; SeO42- [Shaw 1974]; Tris-malic acid-KOH buffer (pH 6-8.5) [Shaw 1974]
KM in Astragalus bisulcatus: 2.8 mM for SO42- (pH 9.0) [Shaw 1974]
Specific activity in Astragalus bisulcatus: 0.031 µmol/min/mg [Shaw 1974]
pH optimum in Astragalus bisulcatus: 9 [Shaw 1974]
Reaction and mechanism in Astragalus hamosus: ATP + sulfate = diphosphate + adenylyl sulfate (ordered reaction mechanism, in which ATP is the first substrate to react with the enzyme and diphosphate is the first product released) [Shaw 1974]
Substrates and products in Astragalus hamosus: ATP + sulfate <=> diphosphate + adenylylsulfate [Shaw 1974]
Metals and ions in Astragalus hamosus: Mg2+ (inactive in presence of) [Shaw 1974]
Inhibitors (-) in Astragalus hamosus: ADP [Shaw 1974]; ClO4- [Shaw 1974]; NO3- [Shaw 1974]; SeO42- [Shaw 1974]; Tris-malic acid-KOH buffer (pH 6-8.5) [Shaw 1974]
KM in Astragalus hamosus: 3 mM for SO42- (pH 9.0) [Shaw 1974]
Specific activity in Astragalus hamosus: 0.0141 µmol/min/mg [Shaw 1974]
pH optimum in Astragalus hamosus: 9 [Shaw 1974]
Reaction and mechanism in Astragalus racemosus: ATP + sulfate = diphosphate + adenylyl sulfate (ordered reaction mechanism, in which ATP is the first substrate to react with the enzyme and diphosphate is the first product released) [Shaw 1974]
Substrates and products in Astragalus racemosus: ATP + sulfate <=> diphosphate + adenylylsulfate [Shaw 1974]
Metals and ions in Astragalus racemosus: Mg2+ (inactive in presence of) [Shaw 1974]
Inhibitors (-) in Astragalus racemosus: ADP [Shaw 1974]; ClO4- [Shaw 1974]; NO3- [Shaw 1974]; SeO42- [Shaw 1974]; Tris-malic acid-KOH buffer (pH 6-8.5) [Shaw 1974]
KM in Astragalus racemosus: 3.1 mM for SO42- (pH 9.0) [Shaw 1974]
Specific activity in Astragalus racemosus: 0.026 µmol/min/mg [Shaw 1974]
pH optimum in Astragalus racemosus: 9 [Shaw 1974]
Reaction and mechanism in Astragalus sinicus: ATP + sulfate = diphosphate + adenylyl sulfate (ordered reaction mechanism, in which ATP is the first substrate to react with the enzyme and diphosphate is the first product released) [Shaw 1974]
Substrates and products in Astragalus sinicus: ATP + sulfate <=> diphosphate + adenylylsulfate [Shaw 1974]
Metals and ions in Astragalus sinicus: Mg2+ (inactive in presence of) [Shaw 1974]
Inhibitors (-) in Astragalus sinicus: ADP [Shaw 1974]; ClO4- [Shaw 1974]; NO3- [Shaw 1974]; SeO42- [Shaw 1974]; Tris-malic acid-KOH buffer (pH 6-8.5) [Shaw 1974]
KM in Astragalus sinicus: 3 mM for SO42- (pH 9.0) [Shaw 1974]
Specific activity in Astragalus sinicus: 0.0337 µmol/min/mg [Shaw 1974]
pH optimum in Astragalus sinicus: 9 [Shaw 1974]
Substrates and products in Desulfovibrio sp.: ATP + sulfate -> diphosphate + adenylyl sulfate (reaction is carried out in an anaerobic bioreactor) [Oyekola 2006]
Metals and ions in Desulfovibrio sp.: Ca2+ (stimulatory at low concentrations (40-120 mg/l), but toxic to ATPS activity at higher concentrations (4120 mg/l)) [Oyekola 2006]; Cl- (stimulatory at low concentrations (40-120 mg/l), but toxic to ATPS activity at higher concentrations (4120 mg/l)) [Oyekola 2006]; Fe2+ (stimulatory at low concentrations (40-120 mg/l), but toxic to ATPS activity at higher concentrations (4120 mg/l)) [Oyekola 2006]; SO42- (stimulatory to ATPS) [Oyekola 2006]
Inhibitors (-) in Desulfovibrio sp.: Sulfide (inhibitory effect) [Oyekola 2006]; Zn2+ (inhibitory effect even at concentrations as low as 40 mg/l) [Oyekola 2006]
Temperature optimum in Desulfovibrio sp.: 30 °C (incubation of the bioreactor) [Oyekola 2006]
Application in Desulfovibrio sp.: agriculture (ATPS may potentially be used as an enzymatic marker for biological sulfate reduction in sulfate-rich wastewaters and natural environments consisting of anaerobic systems such as soils and sediments found in freshwater and marine systems) [Oyekola 2006]
Natural substrates and products in Sedum alfredii: ATP + sulfate -> diphosphate + adenylyl sulfate [Anjum 2015]
Substrates and products in Sedum alfredii: ATP + sulfate -> adenylyl sulfate + diphosphate [Guo 2009]
Cofactors in Sedum alfredii: ATP [Anjum 2015]
Metals and ions in Sedum alfredii: Mg2+ (required) [Anjum 2015]
Activators (+) in Sedum alfredii: the enzyme responds to increased cadmium level [Anjum 2015]
Function in Sedum alfredii: metabolism (as the first committed step of S-assimilation, ATP-sulfurylase (ATP-S) catalyzes sulfate activation and yields the activated high-energy compound adenosine-5'-phosphosulfate that is reduced to sulfide and incorporated into cysteine. In turn, cysteine acts as a precursor or donor of reduced S for arange of S-compounds such as methionine, glutathione (GSH), homo-GSH,and phytochelatins. Schematic representation of pathway of sulfate assimilation, reaction catalyzed by ATP-sulfurylase (ATP-S), and its regulation by major factors) [Anjum 2015]; physiological function (S-compound-mediated role of enzyme ATP-S in plant stress tolerance, ATP-S-intrinsic regulation by major S-compounds, overview. Sulfur stands fourth in the list of major plant nutrients after N, P, and K, and its importance is being increasingly emphasized in agriculture and plant stress tolerance, because S-deficiency in agricultural-soils is becoming widespread globally. Plant harbored-S is metabolically inert and is of no significance if it is not efficiently assimilated into physiologically/biochemically exploitable organic forms that is performed by the process of S-assimilation involving the ATP-sulfurylase) [Anjum 2015]
Expression in Sedum alfredii: up-regulated (the enzyme responds to increased cadmium level) [Anjum 2015]
Natural substrates and products in Megalodesulfovibrio gigas: ATP + sulfate <=> diphosphate + adenylylsulfate (enzyme plays a crucial role in sulfate activation) [Gavel 1998]
Substrates and products in Megalodesulfovibrio gigas: ATP + sulfate <=> diphosphate + adenylylsulfate [Gavel 1998]
Metals and ions in Megalodesulfovibrio gigas: Cobalt (metalloprotein. Either cobalt or zinc binds endogenously at presumably equivalent metal binding sites and is tetrahedrally coordinated to one nitrogen and three sulfur atoms) [Gavel 1998]; Cobalt (contains 1.53 mol of zinc per mol of protein) [Gavel 1998]; Zinc (contains 1.38 mol of zinc per mol of protein) [Gavel 1998]; Zinc (metalloprotein. Either cobalt or zinc binds endogenously at presumably equivalent metal binding sites and is tetrahedrally coordinated to one nitrogen and three sulfur atoms) [Gavel 1998]
Specific activity in Megalodesulfovibrio gigas: 28.9 µmol/min/mg [Gavel 1998]
Subunits in Megalodesulfovibrio gigas: trimer (3 * 48000-50000, electrospray mass spectrometry) [Gavel 1998]
Molecular weight in Megalodesulfovibrio gigas: 151000 Da (gel filtration) [Gavel 1998]
Storage in Megalodesulfovibrio gigas: 4°C, 50 mM MOPS buffer, pH 7.4, 0.2 mM CoCl2, 0.2 mM ZnCl2, stable for 48 h [Gavel 1998]
Natural substrates and products in Nicotiana tabacum: ATP + sulfate -> diphosphate + adenylyl sulfate [Anjum 2015]
Cofactors in Nicotiana tabacum: ATP [Anjum 2015]
Metals and ions in Nicotiana tabacum: Mg2+ (required) [Anjum 2015]
Activators (+) in Nicotiana tabacum: the enzyme in cultured cells responds to sulfate starvation [Anjum 2015]
Function in Nicotiana tabacum: metabolism (as the first committed step of S-assimilation, ATP-sulfurylase (ATP-S) catalyzes sulfate activation and yields the activated high-energy compound adenosine-5'-phosphosulfate that is reduced to sulfide and incorporated into cysteine. In turn, cysteine acts as a precursor or donor of reduced S for arange of S-compounds such as methionine, glutathione (GSH), homo-GSH,and phytochelatins. Schematic representation of pathway of sulfate assimilation, reaction catalyzed by ATP-sulfurylase (ATP-S), and its regulation by major factors) [Anjum 2015]; physiological function (S-compound-mediated role of enzyme ATP-S in plant stress tolerance, ATP-S-intrinsic regulation by major S-compounds, overview. Sulfur stands fourth in the list of major plant nutrients after N, P, and K, and its importance is being increasingly emphasized in agriculture and plant stress tolerance, because S-deficiency in agricultural-soils is becoming widespread globally. Plant harbored-S is metabolically inert and is of no significance if it is not efficiently assimilated into physiologically/biochemically exploitable organic forms that is performed by the process of S-assimilation involving the ATP-sulfurylase) [Anjum 2015]
Expression in Nicotiana tabacum: up-regulated (the enzyme in cultured cells responds to sulfate starvation) [Anjum 2015]
Source tissue in Nicotiana tabacum: cell culture [Anjum 2015]
Substrates and products in Pseudomonas syringae: ATP + sulfate -> diphosphate + adenylyl sulfate (X-ray chrystal structure of a complex between ATPS and its associated regulatory G protein (CysN) is analysed, both proteins are in tight association, with CysD bound to a central cavity formed by the junction of the three domains of CysN) [Mougous 2006]
Metals and ions in Pseudomonas syringae: Mg2+ (assay with 2 mM Mg2+) [Mougous 2006]
pH optimum in Pseudomonas syringae: 8 (assay at) [Mougous 2006]
Temperature optimum in Pseudomonas syringae: assay performed at room temperature [Mougous 2006]
Crystal structure in Pseudomonas syringae: X-ray crystal structure analysis of complex between Pseudomonas syringae ATPS (CysD) and its associated regulatory G protein (CysN) [Mougous 2006]
Cloning in Pseudomonas syringae: cloned in Escherichia coli BL-21 [Mougous 2006]
Natural substrates and products in Avena sativa / Hordeum vulgare: ATP + sulfate -> diphosphate + adenylyl sulfate [Anjum 2015]
Cofactors in Avena sativa / Hordeum vulgare: ATP [Anjum 2015]
Metals and ions in Avena sativa / Hordeum vulgare: Mg2+ (required) [Anjum 2015]
Activators (+) in Avena sativa / Hordeum vulgare: the enzyme responds to increased light irradiation [Anjum 2015]
Function in Avena sativa / Hordeum vulgare: metabolism (as the first committed step of S-assimilation, ATP-sulfurylase (ATP-S) catalyzes sulfate activation and yields the activated high-energy compound adenosine-5'-phosphosulfate that is reduced to sulfide and incorporated into cysteine. In turn, cysteine acts as a precursor or donor of reduced S for arange of S-compounds such as methionine, glutathione (GSH), homo-GSH,and phytochelatins. Schematic representation of pathway of sulfate assimilation, reaction catalyzed by ATP-sulfurylase (ATP-S), and its regulation by major factors) [Anjum 2015]; physiological function (S-compound-mediated role of enzyme ATP-S in plant stress tolerance, ATP-S-intrinsic regulation by major S-compounds, overview. Sulfur stands fourth in the list of major plant nutrients after N, P, and K, and its importance is being increasingly emphasized in agriculture and plant stress tolerance, because S-deficiency in agricultural-soils is becoming widespread globally. Plant harbored-S is metabolically inert and is of no significance if it is not efficiently assimilated into physiologically/biochemically exploitable organic forms that is performed by the process of S-assimilation involving the ATP-sulfurylase) [Anjum 2015]
Expression in Avena sativa / Hordeum vulgare: up-regulated (the enzyme responds to increased light irradiation) [Anjum 2015]
Natural substrates and products in Lemna gibba / Salvinia minima: ATP + sulfate -> diphosphate + adenylyl sulfate [Anjum 2015]
Cofactors in Lemna gibba / Salvinia minima: ATP [Anjum 2015]
Metals and ions in Lemna gibba / Salvinia minima: Mg2+ (required) [Anjum 2015]
Activators (+) in Lemna gibba / Salvinia minima: the enzyme responds to increased glutathione level [Anjum 2015]
Function in Lemna gibba / Salvinia minima: metabolism (as the first committed step of S-assimilation, ATP-sulfurylase (ATP-S) catalyzes sulfate activation and yields the activated high-energy compound adenosine-5'-phosphosulfate that is reduced to sulfide and incorporated into cysteine. In turn, cysteine acts as a precursor or donor of reduced S for arange of S-compounds such as methionine, glutathione (GSH), homo-GSH,and phytochelatins. Schematic representation of pathway of sulfate assimilation, reaction catalyzed by ATP-sulfurylase (ATP-S), and its regulation by major factors) [Anjum 2015]; physiological function (S-compound-mediated role of enzyme ATP-S in plant stress tolerance, ATP-S-intrinsic regulation by major S-compounds, overview. Sulfur stands fourth in the list of major plant nutrients after N, P, and K, and its importance is being increasingly emphasized in agriculture and plant stress tolerance, because S-deficiency in agricultural-soils is becoming widespread globally. Plant harbored-S is metabolically inert and is of no significance if it is not efficiently assimilated into physiologically/biochemically exploitable organic forms that is performed by the process of S-assimilation involving the ATP-sulfurylase) [Anjum 2015]
Expression in Lemna gibba / Salvinia minima: up-regulated (the enzyme responds to increased glutathione level) [Anjum 2015]
Natural substrates and products in Lepidium sativum / Noccaea caerulescens: ATP + sulfate -> diphosphate + adenylyl sulfate [Anjum 2015]
Cofactors in Lepidium sativum / Noccaea caerulescens: ATP [Anjum 2015]
Metals and ions in Lepidium sativum / Noccaea caerulescens: Mg2+ (required) [Anjum 2015]
Activators (+) in Lepidium sativum / Noccaea caerulescens: the enzyme responds to increased cadmium level [Anjum 2015]
Function in Lepidium sativum / Noccaea caerulescens: metabolism (as the first committed step of S-assimilation, ATP-sulfurylase (ATP-S) catalyzes sulfate activation and yields the activated high-energy compound adenosine-5'-phosphosulfate that is reduced to sulfide and incorporated into cysteine. In turn, cysteine acts as a precursor or donor of reduced S for arange of S-compounds such as methionine, glutathione (GSH), homo-GSH,and phytochelatins. Schematic representation of pathway of sulfate assimilation, reaction catalyzed by ATP-sulfurylase (ATP-S), and its regulation by major factors) [Anjum 2015]; physiological function (S-compound-mediated role of enzyme ATP-S in plant stress tolerance, ATP-S-intrinsic regulation by major S-compounds, overview. Sulfur stands fourth in the list of major plant nutrients after N, P, and K, and its importance is being increasingly emphasized in agriculture and plant stress tolerance, because S-deficiency in agricultural-soils is becoming widespread globally. Plant harbored-S is metabolically inert and is of no significance if it is not efficiently assimilated into physiologically/biochemically exploitable organic forms that is performed by the process of S-assimilation involving the ATP-sulfurylase) [Anjum 2015]
Expression in Lepidium sativum / Noccaea caerulescens: up-regulated (the enzyme responds to increased cadmium level) [Anjum 2015]
Substrates and products in Synechococcus sp.: ATP + sulfate <=> diphosphate + adenylylsulfate [Mishra 1992]
KM in Synechococcus sp.: 0.005 mM for adenosine 5'-phosphosulfate (30°C) [Mishra 1992]; 0.0389 mM for diphosphate (30°C) [Mishra 1992]
Specific activity in Synechococcus sp.: 833 µmol/min/mg [Mishra 1992]
Source tissue in Synechococcus sp.: cell culture (highest activity at the third day after inoculation, declining afterwards to a level found in resting cells) [Mishra 1992]
Subunits in Synechococcus sp.: dimer (2 * 41000-44000, two bands of 41000 Da and of 44000 Da, SDS-PAGE) [Mishra 1992]
Molecular weight in Synechococcus sp.: 85000 Da (gel filtration) [Mishra 1992]
Purification in Synechococcus sp.: partial [Mishra 1992]
Substrates and products in Acidithiobacillus ferrooxidans: ATP + sulfate <=> diphosphate + adenylylsulfate [Jaramillo 2012]
Subunits in Acidithiobacillus ferrooxidans: monomer (1 * 60490, calculated from amino acid sequence) [Jaramillo 2012]; monomer (1 * 64500, recombinant enzyme, SDS-PAGE) [Jaramillo 2012]
Molecular weight in Acidithiobacillus ferrooxidans: 60490 Da (1 * 60490, calculated from amino acid sequence) [Jaramillo 2012]; 64500 Da (1 * 64500, recombinant enzyme, SDS-PAGE) [Jaramillo 2012]
Cloning in Acidithiobacillus ferrooxidans: expressed in Escherichia coli BL21Star (DE3) cells [Jaramillo 2012]
Inhibitors (-) in Synechocystis sp.: iodoacetic acid [Prioretti 2016]; N-ethylmaleimide [Prioretti 2016]
Function in Synechocystis sp.: evolution (an ATPS type A is mostly present in freshwater cyanobacteria, with four conserved cysteine residues. Oceanic cyanobacteria and most eukaryotic algae instead, possess an ATPS-B containing seven to ten cysteines, five of them are conserved, but only one in the same position as ATPS-A. The absence of this residue in the ATPS-A of the freshwater cyanobacterium Synechocystis sp. is consistent with its lack of regulation. Oceanic cyanobacteria have ATPS-B structurally and functionally closer to that from most of eukaryotic algae than to the ATPS-A from other cyanobacteria suggests that life in the sea or freshwater may have driven the evolution of ATPS. ATPS-A is typical of all freshwater cyanobacteria and marine-coastal cyanobacteria that do not belong to the genera Synechococcus and Prochlorococcus, sequence alignment of ATPS from the algal species, overview) [Prioretti 2016]; three-dimensional model structure comparison of ATPS-B from Thalassiosira pseudonana and ATPS-A from Synechocystis sp., overview [Prioretti 2016]; physiological function (ATP sulfurylase (ATPS) catalyzes the first step of sulfur assimilation in photosynthetic organisms, role of cysteines on the regulation of the different algal enzymes ATPS-A and ATPS-B. The LC-MS/MS analysis of ATPS-A of the freshwater cyanobacterium Synechocystis sp. shows that the lack of residue Cys247 causes a lack of regulation) [Prioretti 2016]
Temperature optimum in Synechocystis sp.: 25 °C (assay at) [Prioretti 2016]
Inhibitors (-) in Thalassiosira pseudonana: iodoacetic acid [Prioretti 2016]; N-ethylmaleimide [Prioretti 2016]
Function in Thalassiosira pseudonana: evolution (an ATPS type A is mostly present in freshwater cyanobacteria, with four conserved cysteine residues. Oceanic cyanobacteria and most eukaryotic algae instead, possess an ATPS-B containing seven to ten cysteines, five of them are conserved, but only one in the same position as ATPS-A. Oceanic cyanobacteria have ATPS-B structurally and functionally closer to that from most of eukaryotic algae than to the ATPS-A from other cyanobacteria suggests that life in the sea or freshwater may have driven the evolution of ATPS. ATPS-B belongs to the oceanic cyanobacteria of the genera Synechococcus and Prochlorococcus and to all eukaryotic algae except dinoflagellates, sequence alignment of ATPS from the algal species, overview) [Prioretti 2016]; three-dimensional model structure comparison of ATPS-B from Thalassiosira pseudonana and ATPS-A from Synechocystis sp., overview [Prioretti 2016]; physiological function (ATP sulfurylase (ATPS) catalyzes the first step of sulfur assimilation in photosynthetic organisms, role of cysteines on the regulation of the different algal enzymes ATPS-A and ATPS-B. The LC-MS/MS analysis of ATPS-B from the marine diatom Thalassiosira pseudonana shows that the residue Cys247 is presumably involved in the redox regulation) [Prioretti 2016]
Temperature optimum in Thalassiosira pseudonana: 25 °C (assay at) [Prioretti 2016]
Natural substrates and products in Stanleya pinnata: ATP + sulfate -> diphosphate + adenylyl sulfate [Anjum 2015]
Cofactors in Stanleya pinnata: ATP [Anjum 2015]
Metals and ions in Stanleya pinnata: Mg2+ (required) [Anjum 2015]
Function in Stanleya pinnata: metabolism (as the first committed step of S-assimilation, ATP-sulfurylase (ATP-S) catalyzes sulfate activation and yields the activated high-energy compound adenosine-5'-phosphosulfate that is reduced to sulfide and incorporated into cysteine. In turn, cysteine acts as a precursor or donor of reduced S for arange of S-compounds such as methionine, glutathione (GSH), homo-GSH,and phytochelatins. Schematic representation of pathway of sulfate assimilation, reaction catalyzed by ATP-sulfurylase (ATP-S), and its regulation by major factors) [Anjum 2015]; physiological function (S-compound-mediated role of enzyme ATP-S in plant stress tolerance, ATP-S-intrinsic regulation by major S-compounds, overview. Sulfur stands fourth in the list of major plant nutrients after N, P, and K, and its importance is being increasingly emphasized in agriculture and plant stress tolerance, because S-deficiency in agricultural-soils is becoming widespread globally. Plant harbored-S is metabolically inert and is of no significance if it is not efficiently assimilated into physiologically/biochemically exploitable organic forms that is performed by the process of S-assimilation involving the ATP-sulfurylase) [Anjum 2015]
Expression in Stanleya pinnata: under Se-exposure and S-deficiency, Stanleya pinnata hyperaccumulates and tolerates selenium due to its ability to convert SeO24- to non-toxic organic-seleno-compounds by downregulating isozymes APS1, APS2, and APS4. Under S-sufficient and Se-exposure, adoption of different types of regulatory mechanisms and subcellular localization are revealed in Stanleya pinnata, where Se upregulates APS1 and APS4 but is not able to affect APS2 in Stanleya pinnata [Anjum 2015]
Substrates and products in Saccharomyces bayanus: ATP + sulfate <=> diphosphate + adenylylsulfate [Heinzel 1976]
Metals and ions in Saccharomyces bayanus: Mg2+ (optimal concentration is 1.5 mM) [Heinzel 1976]
Inhibitors (-) in Saccharomyces bayanus: adenosine 5'-phosphosulfate (1 mM, 30% inhibition) [Heinzel 1976]; Cys (2 mM, slight) [Heinzel 1976]; Met (2 mM, slight) [Heinzel 1976]; Sulfide (no inhibition) [Heinzel 1976]
pH optimum in Saccharomyces bayanus: 7.5-8 [Heinzel 1976]
Natural substrates and products in Triticum aestivum: ATP + sulfate -> diphosphate + adenylyl sulfate [Anjum 2015]
Cofactors in Triticum aestivum: ATP [Anjum 2015]
Metals and ions in Triticum aestivum: Mg2+ (required) [Anjum 2015]
Function in Triticum aestivum: metabolism (as the first committed step of S-assimilation, ATP-sulfurylase (ATP-S) catalyzes sulfate activation and yields the activated high-energy compound adenosine-5'-phosphosulfate that is reduced to sulfide and incorporated into cysteine. In turn, cysteine acts as a precursor or donor of reduced S for arange of S-compounds such as methionine, glutathione (GSH), homo-GSH,and phytochelatins. Schematic representation of pathway of sulfate assimilation, reaction catalyzed by ATP-sulfurylase (ATP-S), and its regulation by major factors) [Anjum 2015]; physiological function (S-compound-mediated role of enzyme ATP-S in plant stress tolerance, ATP-S-intrinsic regulation by major S-compounds, overview. Sulfur stands fourth in the list of major plant nutrients after N, P, and K, and its importance is being increasingly emphasized in agriculture and plant stress tolerance, because S-deficiency in agricultural-soils is becoming widespread globally. Plant harbored-S is metabolically inert and is of no significance if it is not efficiently assimilated into physiologically/biochemically exploitable organic forms that is performed by the process of S-assimilation involving the ATP-sulfurylase) [Anjum 2015]

Enzyme: EC 2.7.7.4: sulfate adenylyltransferase.
Protein in Brassica napus: studied in [Lappartient 1997, Anjum 2015]
Names used in Brassica napus: ATP-S [Anjum 2015]; ATP-sulfurylase [Anjum 2015]
Protein in Neopyropia yezoensis: studied in [Kanno 1988]
Protein in Astragalus bisulcatus: studied in [Shaw 1974]
Protein in Astragalus hamosus: studied in [Shaw 1974]
Protein in Astragalus racemosus: studied in [Shaw 1974]
Protein in Astragalus sinicus: studied in [Shaw 1974]
Protein in Desulfovibrio sp.: mixed SRB (sulfate reducing bacteria)-containing consortium consisting mainly of the Desulfovibrio genus [Oyekola 2006]
Names used in Desulfovibrio sp.: adenosine triphosphate-sulphurylase [Oyekola 2006]; ATPS [Oyekola 2006]
Protein in Sedum alfredii: studied in [Guo 2009, Anjum 2015]
Names used in Sedum alfredii: ATP sulfurylase [Guo 2009]; ATP-S [Anjum 2015]; ATP-sulfurylase [Anjum 2015]
Protein in Megalodesulfovibrio gigas: studied in [Gavel 1998]
Protein in Nicotiana tabacum: studied in [Anjum 2015]
Names used in Nicotiana tabacum: ATP-S [Anjum 2015]; ATP-sulfurylase [Anjum 2015]
Protein in Pseudomonas syringae: studied in [Mougous 2006]
Names used in Pseudomonas syringae: ATP sulfurylase [Mougous 2006]; ATPS [Mougous 2006]; CysD [Mougous 2006]
Protein in Avena sativa / Hordeum vulgare: studied in [Anjum 2015]
Names used in Avena sativa / Hordeum vulgare: ATP-S [Anjum 2015]; ATP-sulfurylase [Anjum 2015]
Protein in Lemna gibba / Salvinia minima: studied in [Anjum 2015]
Names used in Lemna gibba / Salvinia minima: ATP-S [Anjum 2015]; ATP-sulfurylase [Anjum 2015]
Protein in Lepidium sativum / Noccaea caerulescens: studied in [Anjum 2015]
Names used in Lepidium sativum / Noccaea caerulescens: ATP-S [Anjum 2015]; ATP-sulfurylase [Anjum 2015]
Protein in Synechococcus sp.: 6301 [Mishra 1992]
Protein in Acidithiobacillus ferrooxidans: studied in [Jaramillo 2012]
Names used in Acidithiobacillus ferrooxidans: ATP sulfurylase [Jaramillo 2012]; ATPS [Jaramillo 2012]
Protein in Synechocystis sp.: sat (P74241) (gene sat) [Prioretti 2016]
Names used in Synechocystis sp.: ATP sulfurylase [Prioretti 2016]; ATPS-A [Prioretti 2016]
Protein in Thalassiosira pseudonana: THAPSDRAFT_269714 (B8CBW8) (gene THAPSDRAFT_269714) [Prioretti 2016]
Names used in Thalassiosira pseudonana: ATP sulfurylase [Prioretti 2016]; ATPS-B [Prioretti 2016]
Protein in Stanleya pinnata: isozymes APS1, APS2, and APS4 [Anjum 2015]
Names used in Stanleya pinnata: ATP-S [Anjum 2015]; ATP-sulfurylase [Anjum 2015]
Protein in Saccharomyces bayanus: Sacardo, strongly sulfite producing strain [Heinzel 1976]
Protein in Triticum aestivum: studied in [Anjum 2015]
Names used in Triticum aestivum: ATP-S [Anjum 2015]; ATP-sulfurylase [Anjum 2015]

References:
[Kanno 1988] Kanno, N.; Sato, M.; Sato, Y. Properties of ATP-sulfurylase from marine alga Porphyra yezoensis (1988), Nippon Suisan Gakkaishi, 54, 1635-1639.
[Lappartient 1997] Lappartient, A.G.; Touraine, B. Glutathione-mediated regulation of ATP sulfurylase activity, SO42- uptake, and oxidative stress response in intact canola roots (1997), Plant Physiol., 114, 177-183.
[Heinzel 1976] Heinzel, M.; Trüper, H.G. Sulfite formation by wine yeasts II. Properties of ATP-sulfurylase. (1976), Arch. Microbiol., 107, 293-297.
[Mishra 1992] Mishra, D.; Schmidt, A. Regulation and partly purification of the ATP-sulfurylase from the cyanobacterium Synechococcus 6301 (1992), Z. Naturforsch. C, 47, 95-101.
[Shaw 1974] Shaw, W.H.; Anderson, J.W. Comparative enzymology of the adenosine triphosphate sulphurylases from leaf tissue of selenium-accumulator and non-accumulator plants (1974), Biochem. J., 139, 37-42.
[Gavel 1998] Gavel, O.Y.; Bursakov, S.A.; Calvete, J.J.; George, G.N.; Moura, J.J.G.; Moura, I. ATP Sulfurylases from sulfate-reducing bacteria of the genus Desulfovibrio. A novel metalloprotein containing cobalt and zZinc (1998), Biochemistry, 37, 16225-16232.
[Mougous 2006] Mougous, J.D.; Lee, D.H.; Hubbard, S.C.; Schelle, M.W.; Vocadlo, D.J.; Berger, J.M.; Bertozzi, C.R. Molecular basis for G protein control of the prokaryotic ATP sulfurylase (2006), Mol. Cell, 21, 109-122.
[Oyekola 2006] Oyekola, O.; Pletschke, B. ATP-sulphurylase: An enzymatic marker for biological sulphate reduction (2006), Soil Biol. Biochem., 38, 3511-3515.
[Guo 2009] Guo, W.D.; Liang, J.; Yang, X.E.; Chao, Y.E.; Feng, Y. Response of ATP sulfurylase and serine acetyltransferase towards cadmium in hyperaccumulator Sedum alfredii Hance (2009), J. Zhejiang Univ. Sci. B, 10, 251-257.
[Jaramillo 2012] Jaramillo, M.L.; Abanto, M.; Quispe, R.L.; Calderon, J.; Del Valle, L.J.; Talledo, M.; Ramirez, P. Cloning, expression and bioinformatics analysis of ATP sulfurylase from Acidithiobacillus ferrooxidans ATCC 23270 in Escherichia coli (2012), Bioinformation, 8, 695-704.
[Prioretti 2016] Prioretti, L.; Lebrun, R.; Gontero, B.; Giordano, M. Redox regulation of ATP sulfurylase in microalgae (2016), Biochem. Biophys. Res. Commun., 478, 1555-1562.
[Anjum 2015] Anjum, N.A.; Gill, R.; Kaushik, M.; Hasanuzzaman, M.; Pereira, E.; Ahmad, I.; Tuteja, N.; Gill, S.S. ATP-sulfurylase, sulfur-compounds, and plant stress tolerance (2015), Front. Plant Sci., 6, 210.